Organism: Rhodopseudomonas palustris (strain TIE-1)

Member: Phosphomethylpyrimidine synthase, gene thiC (Rpal_4096), UniProt B3QFS9, EC 4.1.99.17
  5-amino-1-(5-phospho-beta-D-ribosyl)imidazole + S-adenosyl-L-methionine = 4-amino-2-methyl-5-(phosphooxymethyl)pyrimidine + CO + 5'-deoxyadenosine + formate + L-methionine + 3 H(+) [RHEA:24840]
  Cofactors: [4Fe-4S] cluster
  Function: Catalyzes the synthesis of the hydroxymethylpyrimidine phosphate (HMP-P) moiety of thiamine from aminoimidazole ribotide (AIR) in a radical S-adenosyl-L-methionine (SAM)-dependent reaction.
  Evidence for the pathway: by sequence model
Member: Thiazole synthase, gene thiG (Rpal_4094), UniProt B3QFS7, EC 2.8.1.10
  [ThiS sulfur-carrier protein]-C-terminal-Gly-aminoethanethioate + 2-iminoacetate + 1-deoxy-D-xylulose 5-phosphate = [ThiS sulfur-carrier protein]-C-terminal Gly-Gly + 2-[(2R,5Z)-2-carboxy-4-methylthiazol-5(2H)-ylidene]ethyl phosphate + 2 H2O + H(+) [RHEA:26297]
  Location: Cytoplasm
  Function: Catalyzes the rearrangement of 1-deoxy-D-xylulose 5-phosphate (DXP) to produce the thiazole phosphate moiety of thiamine. Sulfur is provided by the thiocarboxylate moiety of the carrier protein ThiS. In vitro, sulfur can be provided by H(2)S.
  Evidence for the pathway: by sequence model

Pathway: thiamine diphosphate biosynthesis (cofactor biosynthesis) in Rhodopseudomonas palustris (strain TIE-1).
